Targeting Reactive Oxygen Species Metabolism to Induce Myeloma Cell Death
Targeting Reactive Oxygen Species Metabolism to Induce Myeloma Cell Death. Mélody Caillot, et al. Cancers (Basel). 2021 May;13(10):2411. PMC8156203, F3

Schematic representation of metabolism rewiring in MM cells. MM cells are glycolytic. GLUT1/4, glucose transporters. The levels of GLUT1/4 are high and allow an elevated glucose uptake. Intracellular glucose is transformed into lactate by oxidative glycolysis. This multi-step catabolism is controlled by several glycolytic enzymes all overexpressed in MM cells such as HK2, PFK, PKM2, LDHA [,,,]. The end-product of glycolysis, lactate is secreted by MM cells. However, MM cells take up exogenous lactate produced by the surrounding TME. Lactate enters cells through the MCT1/4 transporters and fuels OXPHOS fully performing in MM. Glutamine synthase is lacking in MM cells, therefore MM cells are dependent on glutamine uptake. By contrast, glutaminase (GLS) expression is increased []. PDH is a gatekeeper enzyme that converts pyruvate into acetyl-CoA and regulates the mitochondrial metabolism. PDK1 is a serine/threonine kinase that negatively regulates PDH, its inhibition induces MM cell death []. The serine metabolism is also involved in MM cell adaptation to BTZ treatment. Phosphoglycerate dehydrogenase, PHGDH, the first limiting enzyme of the SSP pathway that converts 3-PG into PHP is elevated and increases GSH synthesis in BTZ-resistant cells [,]. G6PD, the first rate-limiting enzyme of the PPP, converting G6P into 6PG, is elevated in MM cells and associated with an exacerbated flux []. Associated with increased mitochondrial biomass and function, MM cells have higher concentrations of ATP, NADH/NADPH ratio and mitochondrial membranes are hyperpolarized, all these changes leading to impaired drug response and resistance [,]. β-oxidation participates in the myeloma metabolism changes []. The abbreviations used in the are gathered at the end of the text.

Automatic matches of the figure's words to Homo sapiens gene names (unchecked): G6PD, HK2, PSPH, PSAT1, PHGDH, ENO2, EN2, LDHA, GLS
